ModelSEED model template for archaea, version 6. Each reaction is followed by the functional roles that bring it into a model.

S-Adenosyl-L-methionine <=> H+ + 5-Methylthioadenosine + 1-Aminocyclopropane-1-carboxylate (rxn00128; conditional)
H2O + 5-Methylthioadenosine <=> Adenine + 5-Methylthio-D-ribose (rxn01021; conditional)
  requires: S-adenosylhomocysteine nucleosidase (EC 3.2.2.9) AND 5'-methylthioadenosine nucleosidase (EC 3.2.2.16)
ATP + 5-Methylthio-D-ribose => ADP + H+ + methylthioribose-1-phosphate (rxn02894; conditional)
  requires: 5-methylthioribose kinase (EC 2.7.1.100)
methylthioribose-1-phosphate <=> methylthioribulose-1-phosphate (rxn03057; conditional)
  requires: Methylthioribose-1-phosphate isomerase (EC 5.3.1.23) OR S-methyl-5-thioribose-1-phosphate isomerase (EC 5.3.1.23)
methylthioribulose-1-phosphate => H2O + 2,3-diketo5-methylthio-1-phosphopentane (rxn05104; conditional)
  requires: Methylthioribulose-1-phosphate dehydratase (EC 4.2.1.109)
2,3-diketo5-methylthio-1-phosphopentane <=> 2-Hydroxy-3-keto-5-methylthiopentenyl-1-phosphate (rxn05105; conditional)
  requires: 2,3-diketo-5-methylthiopentyl-1-phosphate enolase OR 2,3-diketo-5-methylthiopentyl-1-phosphate enolase-phosphatase (EC 3.1.3.77) OR 2,3-diketo-5-methylthiopentyl-1-phosphate enolase (EC 5.3.2.5)
H2O + 2-Hydroxy-3-keto-5-methylthiopentenyl-1-phosphate => Phosphate + 1,2-dihydroxy-3-keto-5-methylthiopentene (rxn05106; conditional)
  requires: 2,3-diketo-5-methylthiopentyl-1-phosphate enolase-phosphatase (EC 3.1.3.77) OR 2-hydroxy-3-keto-5-methylthiopentenyl-1-phosphate phosphatase OR 2-hydroxy-3-keto-5-methylthiopentenyl-1-phosphate phosphatase (EC 3.1.3.87)
O2 + 1,2-dihydroxy-3-keto-5-methylthiopentene => Formate + H+ + CO + 3-Methylthiopropionate (rxn05091; conditional)
H2O + S-Adenosyl-homocysteine => Homocysteine + Adenosine (rxn00141; conditional)
  requires: Adenosylhomocysteinase (EC 3.3.1.1)
S-Adenosyl-L-methionine + Homocysteine => S-Adenosyl-homocysteine + L-Methionine + H+ (rxn00452; conditional)
  requires: Homocysteine S-methyltransferase (EC 2.1.1.10)
H2O + ATP + L-Methionine => Phosphate + PPi + S-Adenosyl-L-methionine + H+ (rxn00126; conditional)
  requires: Archaeal S-adenosylmethionine synthetase (EC 2.5.1.6) OR S-adenosylmethionine synthetase (EC 2.5.1.6) OR S-adenosylmethionine synthetase, archaeal (EC 2.5.1.6)
H2O + S-Adenosyl-homocysteine <=> Adenine + S-Ribosylhomocysteine (rxn00143; conditional)
  requires: S-adenosylhomocysteine nucleosidase (EC 3.2.2.9)
S-Ribosylhomocysteine => Homocysteine + N-(3-Oxododecanoyl)homoserine lactone (rxn14169; conditional)
  requires: S-ribosylhomocysteine lyase (EC 4.4.1.21)
Homocysteine + 5-Methyltetrahydrofolate <=> L-Methionine + Tetrahydrofolate (rxn00693; conditional)
  requires: 5-methyltetrahydrofolate--homocysteine methyltransferase (EC 2.1.1.13) OR Methionine synthase activation domain (EC 2.1.1.13) OR (5-methyltetrahydrofolate--homocysteine methyltransferase (EC 2.1.1.13), C-terminal domain AND 5-methyltetrahydrofolate--homocysteine methyltransferase (EC 2.1.1.13), N-terminal domain)
H2O + O2 + L-Methionine => NH3 + H2O2 + 4-methylthio 2-oxobutyrate (rxn00450; conditional)
L-Glutamate + 4-methylthio 2-oxobutyrate <=> 2-Oxoglutarate + L-Methionine (rxn05108; conditional)
  requires: Glutamine-dependent 2-keto-4-methylthiobutyrate transaminase
H2O + L-Methionine <=> NH3 + 2-Oxobutyrate + MTTL (rxn00456; conditional)
  requires: Methionine gamma-lyase (EC 4.4.1.11)
Acetyl-CoA + L-Serine => CoA + O-Acetyl-L-serine (rxn00423; conditional)
  requires: Serine acetyltransferase (EC 2.3.1.30)
H2S + O-Acetyl-L-serine => Acetate + L-Cysteine (rxn00649; conditional)
  requires: Cysteine synthase (EC 2.5.1.47) OR Cysteine synthase B (EC 2.5.1.47)
H2O + L-Cysteine => NH3 + Pyruvate + H+ + H2S (rxn00566; conditional)
  requires: Cystathionine gamma-lyase (EC 4.4.1.1) OR cysteine-S-conjugate beta-lyase (EC 4.4.1.13)
Sulfite + L-Cysteine <=> H+ + H2S + L-Cysteate (rxn00651; conditional)
2-Oxoglutarate + L-Cysteine <=> L-Glutamate + Mercaptopyruvate (rxn00647; conditional)
  requires: Aspartate aminotransferase (EC 2.6.1.1)
NAD + 3-Mercaptolactate <=> NADH + H+ + Mercaptopyruvate (rxn02228; conditional)
L-Serine <=> H2O + Dehydroalanine (rxn00426; conditional)
H+ + 3-Sulfinoalanine <=> L-Alanine + Sulfur dioxide (rxn00624; conditional)
  requires: L-aspartate-beta-decarboxylase AND L-aspartate beta-decarboxylase (EC 4.1.1.12)
2 GSH + L-Cystine <=> 2 L-Cysteine + Oxidized glutathione (rxn00826; conditional)
L-Cysteine <=> D-Cysteine (rxn00652; conditional)
2 GSH + Homocystine <=> Oxidized glutathione + 2 Homocysteine (rxn00956; conditional)
Homocysteine + 5-Methyltetrahydropteroyltri-L-glutamate <=> L-Methionine + Tetrahydropteroyltri-L-glutamate (rxn03052; conditional)
  requires: 5-methyltetrahydropteroyltriglutamate--homocysteine methyltransferase (EC 2.1.1.14)
H2O + L-Methionine + trdox <=> L-Methionine S-oxide + trdrd (rxn06077; conditional)
  requires: Peptide methionine sulfoxide reductase MsrA (EC 1.8.4.11) OR Peptide-methionine (S)-S-oxide reductase MsrA (EC 1.8.4.11) OR Free methionine-(R)-sulfoxide reductase, contains GAF domain
H2S2O3 + O-Acetyl-L-homoserine + trdrd => Acetate + H+ + Sulfite + Homocysteine + trdox (rxn06078; conditional)
  requires: O-acetylhomoserine sulfhydrylase (EC 2.5.1.49)
Acetyl-CoA + L-Homoserine => CoA + O-Acetyl-L-homoserine (rxn01303; conditional)
  requires: Homoserine O-acetyltransferase (EC 2.3.1.31)
H2S + O-Acetyl-L-homoserine => Acetate + Homocysteine (rxn00952; conditional)
  requires: O-acetylhomoserine sulfhydrylase (EC 2.5.1.49)
Succinyl-CoA + L-Homoserine => CoA + O-Succinyl-L-homoserine (rxn01304; conditional)
  requires: Homoserine O-succinyltransferase (EC 2.3.1.46)
H2O + O-Succinyl-L-homoserine => NH3 + Succinate + H+ + 2-Oxobutyrate (rxn00740; conditional)
  requires: Cystathionine gamma-synthase (EC 2.5.1.48)
H2O + L-Cystine <=> NH3 + Pyruvate + Thiocysteine (rxn01735; conditional)
H2O + D-Cysteine <=> NH3 + Pyruvate + H+ + H2S (rxn01365; conditional)
  requires: D-cysteine desulfhydrase (EC 4.4.1.15)
H2O + NAD + 3-Sulfinoalanine <=> NADH + NH3 + H+ + 3-Sulfinopyruvate (rxn01905; conditional)
2-Oxoglutarate + 3-Sulfinoalanine <=> L-Glutamate + 3-Sulfinopyruvate (rxn01906; conditional)
2-Oxoglutarate + L-Cysteate <=> L-Glutamate + 3-Sulfopyruvate (rxn01757; conditional)
  requires: Aspartate aminotransferase (EC 2.6.1.1)
NAD + (S)-3-Sulfolactate <=> NADH + H+ + 3-Sulfopyruvate (rxn03963; conditional)
NADP + (2R)-3-Sulfolactate <=> NADPH + H+ + 3-Sulfopyruvate (rxn04935; conditional)
3-Sulfolactate <=> Pyruvate + Sulfite (rxn07449; conditional)
Sulfite + Mercaptopyruvate <=> Pyruvate + H2S2O3 (rxn02229; conditional)
H2O + L-Cysteate <=> NH3 + Pyruvate + Sulfite (rxn07450; conditional)
Phosphate + 5-Methylthioadenosine <=> Adenine + methylthioribose-1-phosphate (rxn01022; conditional)
  requires: 5'-methylthioadenosine phosphorylase (EC 2.4.2.28)
H2S2O3 + O-Acetyl-L-serine <=> Acetate + H+ + S-sulfocysteine (rxn02246; conditional)
  requires: Cysteine synthase B (EC 2.5.1.47)
L-Cysteine + O-Acetyl-L-homoserine <=> Acetate + H+ + Cystathionine (rxn02302; conditional)
  requires: Cystathionine gamma-synthase (EC 2.5.1.48)
O2 + L-Ascorbate + 1-Aminocyclopropane-1-carboxylate => 2 H2O + CO2 + HCN + Dehydroascorbate + Ethylene (rxn04992; conditional)
H+ + H2S + phosphoserine => Phosphate + L-Cysteine (rxn05035; conditional)
L-Cysteine + O-Succinyl-L-homoserine => Succinate + H+ + L-Cystathionine (rxn15395; conditional)
  requires: Cystathionine gamma-synthase (EC 2.5.1.48) OR O-succinylhomoserine sulfhydrylase (EC 2.5.1.48)
O2 + 1,2-dihydroxy-3-keto-5-methylthiopentene => Formate + 2 H+ + 4-methylthio 2-oxobutyrate (rxn05092; conditional)
  requires: 1,2-dihydroxy-3-keto-5-methylthiopentene dioxygenase (EC 1.13.11.54) OR acireductone dioxygenase [iron(II)-requiring] (EC 1.13.11.54)
H2O + 2,3-diketo5-methylthio-1-phosphopentane => Phosphate + 1,2-dihydroxy-3-keto-5-methylthiopentene (rxn05107; conditional)
  requires: 2,3-diketo-5-methylthiopentyl-1-phosphate enolase-phosphatase (EC 3.1.3.77)
H2S + O-Succinyl-L-homoserine => Succinate + Homocysteine (rxn05957; conditional)
  requires: Cystathionine gamma-synthase (EC 2.5.1.48) OR O-succinylhomoserine sulfhydrylase (EC 2.5.1.48)
L-Cysteine + O-Acetyl-L-homoserine => Acetate + H+ + L-Cystathionine (rxn28338; conditional)
  requires: Cystathionine gamma-synthase (EC 2.5.1.48)

These steps belong to the pathway Cysteine and methionine metabolism.